MNXR199888: reaction in the MetaNetX namespace

Reaction: an oxidized type I cytochrome c3 (MNXM1563150) + a reduced ferredoxin [iron-sulfur] cluster (MNXM169) = a reduced type I cytochrome c3 (MNXM1563151) + an oxidized ferredoxin [iron-sulfur] cluster (MNXM178)
Mass and charge balanced.
Compounds:
- an oxidized type I cytochrome c3 (MNXM1563150; metacycM:Type-I-Cytochromes-c3-Oxidized), C34H32FeN4O4S2*2, charge -1, SMILES [*]SC(C)C1=C(C)C2=CC3=C(C(C)S[*])C(C)=C4C=C5C(C)=C(CCC(=O)[O-])C6=[N+]5[Fe-]5(N7C(=CC1=[N+]25)C(C)=C(CCC(=O)[O-])C7=C6)N43
- a reduced ferredoxin [iron-sulfur] cluster (MNXM169; metacycM:Reduced-ferredoxins), Fe2S2*8, charge 1, SMILES [*][*][Fe+2]1([*][*])[S-2][Fe+3]([*][*])([*][*])[S-2]1
- a reduced type I cytochrome c3 (MNXM1563151; metacycM:Type-I-Cytochromes-c3-Reduced), C34H32FeN4O4S2*2, charge -2, SMILES [*]SC(C)C1=C(C)C2=CC3=C(C(C)S[*])C(C)=C4C=C5C(C)=C(CCC(=O)[O-])C6=[N+]5[Fe-2]5(N7C(=CC1=[N+]25)C(C)=C(CCC(=O)[O-])C7=C6)N43
- an oxidized ferredoxin [iron-sulfur] cluster (MNXM178; metacycM:Oxidized-ferredoxins), Fe2S2*8, charge 2, SMILES [*][*][Fe+3]1([*][*])[S-2][Fe+3]([*][*])([*][*])[S-2]1

The same reaction in each source database:
- MetaCyc RXN-23216: a reduced ferredoxin [iron-sulfur] cluster + an oxidized type I cytochrome c3 => a reduced type I cytochrome c3 + an oxidized ferredoxin [iron-sulfur] cluster
